E3 ubiquitin ligase: Nedd4
Species: Drosophila melanogaster
Database: UbiBrowser, known E3 ligase substrates
Description: E3 family: HECT

Substrates (4):
- comm (commissureless): PMID 22199232
- N (Notch): PMID 15620649
- robo1 (roundabout 1): Ndfip proteins recruit Nedd4 E3 ubiquitin ligases to promote Robo1 ubiquitylation and degradation; PMID 30893602
- SH3PX1 (SH3 and PX domain containing 1): PMID 30518551
